ZNF114 (Homo sapiens): relations recorded in Comparative Toxicogenomics Database
This database curates links between chemicals and genes. Its gene-to-gene pairs are inferred by rule, often only because both genes are linked to the same chemical, so the cited papers may not show a direct effect.

ZNF114 has its expression controlled by DLGAP1-AS2 [PMID 33656867]; ESR2 [PMID 20404318]; ZNF114-AS1 [PMID 33656867].
ZNF114 is affected by 17beta-estradiol [PMID 20106945, 20404318, 21632981]; 2,3,7,8-tetrachlorodibenzodioxine [PMID 29704546]; Lactic Acid [PMID 30851411]; N(alpha)-methyl-L-tryptophan [PMID 31054353]; S-(1,2-dichlorovinyl)-L-cysteine [PMID 35811015]; aflatoxin B1 [PMID 20106945, 27153756]; benzo[a]pyrene [PMID 20106945, 21632981, 22316170, 27901495, 32234424]; cadmium atom [PMID 23369406]; calcitriol [PMID 16002434]; cisplatin [PMID 27392435, 27594783]; copper(II) sulfate [PMID 19549813]; cyclosporin A [PMID 20106945, 25562108]; hydrogen peroxide [PMID 23410634]; leflunomide [PMID 28988120]; lipopolysaccharide [PMID 35811015]; menadione [PMID 23410634]; quercetin [PMID 21632981]; silicon dioxide [PMID 25895662]; sodium arsenite [PMID 34032870]; tert-butyl hydroperoxide [PMID 23410634]; urethane [PMID 28818685]; valproic acid [PMID 23179753, 25979313, 29154799].